Pathway figure: Model of regulatory loop between Shh, IRS1, YAP, and YB1
Paper: YB-1 is elevated in medulloblastoma and drives proliferation in Sonic hedgehog - dependent cerebellar granule neuron progenitor cells and medulloblastoma cells. Abhinav Dey, et al. Oncogene. 2016 Aug 11;35(32):4256-4268. PMC4931992, Figure 7
Candidate Homo sapiens genes, from OCR of the figure and alias matching: IRS1, IGF2, SHH

Caption: Model of regulatory loop between Shh, IRS1, YAP, and YB1. Shh pathway leads to YB-1 upregulation. YB-1 controls IGF2 expression. IGF2 activates IRS1, which is stabilized by Shh, and in turn stabilizes YAP (, ). YAP regulates IGF2 expression downstream of Shh and could be an upstream regulator of YB-1.
